Pathway figure: A possible ethanol fermenting pathway of Giardia
Paper: Reconstruction of Sugar Metabolic Pathways of Giardia lamblia . Jian Han, et al. Int J Proteomics. 2012;2012:980829. PMC3483818, F2

Caption: A possible ethanol fermenting pathway of Giardia. Pyruvate is metabolized into acetyl-CoA, and acetyl-CoA is subsequently converted to acetaldehyde and alcohol by a bifunctional acetaldehyde-CoA and alcohol dehydrogenase.
